Purine Nucleoside Phosphorylase Deficiency (SMP0000210, PW000081)

Organism: Homo sapiens
Category: Metabolite Pathway / Disease

Description:
Purine nucleoside phosphorylase deficiency (Nucleoside phosphorylase; Immunodeficiency) is a rare disease causing severe immunodeficiency. The disease is caused by a mutation in the enzyme purine nucleoside phosphorylase. The enzyme is necessary for purine breakdown. The mutation causes deoxy-GTP (dGTP) to accumulate which causes T-cell toxicity. The disease results in accumulation of guanosine, inosine, and uric acid in serum; and orotic acid in some cases in the urine. Symptoms include anemia, ataxia, hypotonia, lymphopenia, mental retardation, and tremor or twitching.

Reactions:
1. Adenosine monophosphate + Adenosine triphosphate => 2 Adenosine diphosphate; catalysed by Adenylate kinase isoenzyme 1 (AK1); in Cytoplasm
2. Adenosine triphosphate + Guanosine diphosphate <=> Adenosine diphosphate + Guanosine triphosphate; catalysed by Nucleoside diphosphate kinase 6 (NME6); EC 2.7.4.6; in Cytoplasm
3. Guanosine triphosphate + Water => Guanosine diphosphate + Phosphate; catalysed by Ectonucleoside triphosphate diphosphohydrolase 8 (ENTPD8); EC 3.6.1.5; in Cell Membrane
4. Water + Diguanosine tetraphosphate => Guanosine monophosphate + Guanosine triphosphate; catalysed by Bis(5'-nucleosyl)-tetraphosphatase [asymmetrical] (NUDT2); EC 3.6.1.17; in Cytoplasm
5. Guanosine monophosphate + Adenosine triphosphate <=> Adenosine diphosphate + Guanosine diphosphate; catalysed by Guanylate kinase (GUK1); EC 2.7.4.8; in Cytoplasm
6. Guanosine monophosphate + Pyrophosphate <=> Phosphoribosyl pyrophosphate + Guanine; catalysed by Hypoxanthine-guanine phosphoribosyltransferase (HPRT1), Adenine phosphoribosyltransferase (APRT); EC 2.4.2.7; in Cytoplasm
7. Water + Guanine => Ammonia + Xanthine; catalysed by Guanine deaminase (GDA); EC 3.5.4.3; in Cytoplasm
8. Xanthine + Water + NAD => NADH + Uric acid; catalysed by Xanthine dehydrogenase/oxidase (XDH); in Peroxisome
9. Guanosine monophosphate + Water => Guanosine + Phosphoric acid; catalysed by Cytosolic purine 5'-nucleotidase (NT5C2); EC 3.1.3.5; in Cytoplasm
10. Guanosine + Phosphate <=> Ribose 1-phosphate + Guanine; catalysed by Purine nucleoside phosphorylase (PNP); EC 2.4.2.1; in Cytoplasm
11. Adenosine triphosphate + Water => Adenosine diphosphate + Phosphoric acid; catalysed by ATPase family AAA domain-containing protein 1 (ATAD1); EC 3.6.1.3; in Peroxisome
12. Water + Guanosine diphosphate => Phosphate + Guanosine monophosphate; catalysed by Ectonucleoside triphosphate diphosphohydrolase 5 (ENTPD5); in Endoplasmic Reticulum Membrane
13. Adenosine triphosphate => cAMP + Pyrophosphate; catalysed by Adenylate cyclase type 2 (ADCY2); EC 4.6.1.1; in Cytoplasm
14. Water + cAMP => Adenosine monophosphate; catalysed by cAMP-specific 3',5'-cyclic phosphodiesterase 4D (PDE4D); EC 3.1.4.53; in Cytoplasm
15. Adenosine monophosphate + Water <=> Inosinic acid + Ammonia; catalysed by AMP deaminase 1 (AMPD1); EC 3.5.4.6; in Cytoplasm
16. L-Aspartic acid + Inosinic acid + Guanosine triphosphate <=> Adenylsuccinic acid + Phosphate + Guanosine diphosphate; catalysed by Adenylosuccinate synthetase isozyme 2 (ADSS2); EC 6.3.4.4; in Cytoplasm
17. Adenylsuccinic acid <=> Fumaric acid + Adenosine monophosphate; catalysed by Adenylosuccinate lyase (ADSL); EC 4.3.2.2; in Cytoplasm
18. Inosinic acid + Water + NAD => NADH + Xanthylic acid; catalysed by Inosine-5'-monophosphate dehydrogenase 1 (IMPDH1); EC 1.1.1.205; in Cytoplasm
19. Xanthylic acid + Pyrophosphate <=> Phosphoribosyl pyrophosphate + Xanthine; catalysed by Hypoxanthine-guanine phosphoribosyltransferase (HPRT1); EC 2.4.2.8; in Cytoplasm
20. Adenosine triphosphate + Ammonia + Xanthylic acid => Adenosine monophosphate + Guanosine monophosphate + Pyrophosphate; catalysed by GMP synthase [glutamine-hydrolyzing] (GMPS); EC 6.3.5.2; in Cytoplasm
21. Water + Xanthylic acid => Xanthosine + Phosphate; catalysed by Cytosolic purine 5'-nucleotidase (NT5C2); EC 3.1.3.5; in Cytoplasm
22. Xanthosine + Phosphate <=> Ribose 1-phosphate + Xanthine; catalysed by Purine nucleoside phosphorylase (PNP); EC 2.4.2.1; in Cytoplasm
23. Inosinic acid + Pyrophosphate <=> Hypoxanthine + Phosphoribosyl pyrophosphate; catalysed by Hypoxanthine-guanine phosphoribosyltransferase (HPRT1); EC 2.4.2.8; in Cytoplasm
24. Hypoxanthine + Oxygen + Water => Xanthine + Hydrogen peroxide; catalysed by Xanthine dehydrogenase/oxidase (XDH); in Peroxisome
25. Inosinic acid + Ammonia + NADP <=> Guanosine monophosphate + NADPH; catalysed by GMP reductase 1 (GMPR); EC 1.7.1.7; in Cytoplasm
26. Inosinic acid + Water => Inosine + Phosphate; catalysed by Cytosolic purine 5'-nucleotidase (NT5C2); EC 3.1.3.5; in Cytoplasm
27. Inosine + Phosphate <=> Ribose 1-phosphate + Hypoxanthine; catalysed by Purine nucleoside phosphorylase (PNP); EC 2.4.2.1; in Cytoplasm
28. Inosinic acid + Water <=> Phosphoribosyl formamidocarboxamide; catalysed by Bifunctional purine biosynthesis protein PURH (ATIC); in Cytoplasm
29. Water + Guanosine triphosphate => Guanosine monophosphate + Pyrophosphate; catalysed by Inosine triphosphate pyrophosphatase (ITPA); EC 3.6.1.19; in Cytoplasm
30. Adenosine diphosphate ribose + Water => Adenosine monophosphate + D-Ribose 5-phosphate; catalysed by ADP-sugar pyrophosphatase (NUDT5); in Cytoplasm
31. Adenosine triphosphate + D-Ribose 5-phosphate <=> Adenosine monophosphate + Phosphoribosyl pyrophosphate; catalysed by Ribose-phosphate pyrophosphokinase 3 (PRPS1L1); EC 2.7.6.1; in Cytoplasm
32. Guanosine triphosphate => Guanosine 2',3'-cyclic phosphate + Pyrophosphate; catalysed by Guanylate cyclase (GUCY1B1, GUCY1A2); EC 4.6.1.2; in Cytoplasm
33. Water + Guanosine 2',3'-cyclic phosphate => Guanosine monophosphate; catalysed by cAMP and cAMP-inhibited cGMP 3',5'-cyclic phosphodiesterase 10A (PDE10A); in Cytoplasm
34. Deoxyadenosine monophosphate + Adenosine triphosphate <=> Adenosine diphosphate + dADP; catalysed by Adenylate kinase isoenzyme 1 (AK1); in Cytoplasm
35. dADP + Phosphate => Deoxyadenosine triphosphate + Water; catalysed by Ectonucleoside triphosphate diphosphohydrolase 5 (ENTPD5); in Endoplasmic Reticulum
36. Adenosine triphosphate + dADP <=> Deoxyadenosine triphosphate + Adenosine diphosphate; catalysed by Nucleoside diphosphate kinase 6 (NME6); EC 2.7.4.6; in Cytoplasm
37. dADP + Thioredoxin (TXN) + Water <=> Adenosine diphosphate + Thioredoxin (TXN); catalysed by Ribonucleoside-diphosphate reductase 1 (RRM1, RRM2); EC 1.17.4.1; in Cytosol
38. Adenosine monophosphate + Pyrophosphate <=> Phosphoribosyl pyrophosphate + Adenine; catalysed by Adenine phosphoribosyltransferase (APRT); EC 2.4.2.7; in Cytoplasm
39. Water + Adenosine => Inosine + Ammonia; catalysed by Adenosine deaminase (ADA); EC 3.5.4.4; in Cytoplasm
40. Deoxyadenosine monophosphate + Water <=> Deoxyadenosine + Phosphoric acid; catalysed by Cytosolic purine 5'-nucleotidase (NT5C2); EC 3.1.3.5; in Cytoplasm
41. Deoxyadenosine + Phosphate <=> Deoxyribose 1-phosphate + Adenine; catalysed by Purine nucleoside phosphorylase (PNP); EC 2.4.2.1; in Cytoplasm
42. Deoxyadenosine + Water <=> Deoxyinosine + Ammonia; catalysed by Adenosine deaminase (ADA); EC 3.5.4.4; in Cytoplasm
43. Deoxyinosine + Phosphate <=> Deoxyribose 1-phosphate + Hypoxanthine; catalysed by Purine nucleoside phosphorylase (PNP); EC 2.4.2.1; in Cytoplasm
44. L-Aspartic acid + 5-amino-1-(5-phospho-D-ribosyl)imidazole-4-carboxylate + Adenosine triphosphate <=> SAICAR + Adenosine diphosphate + Phosphoric acid; catalysed by Multifunctional protein ADE2 (PAICS); in Cytoplasm
45. SAICAR <=> Fumaric acid + AICAR; catalysed by Adenylosuccinate lyase (ADSL); EC 4.3.2.2; in Cytoplasm
46. AICAR + 10-Formyltetrahydrofolate <=> Tetrahydrofolic acid + Phosphoribosyl formamidocarboxamide; catalysed by Bifunctional purine biosynthesis protein PURH (ATIC); in Cytoplasm
47. AICAR + Pyrophosphate <=> 5-Aminoimidazole-4-carboxamide + Phosphoribosyl pyrophosphate; catalysed by Adenine phosphoribosyltransferase (APRT); EC 2.4.2.7; in Cytoplasm
48. 5-amino-1-(5-phospho-D-ribosyl)imidazole-4-carboxylate <=> 5-Aminoimidazole ribonucleotide + Carbon dioxide; catalysed by Multifunctional protein ADE2 (PAICS); in Cytoplasm
49. Glycine + 5-Phosphoribosylamine + Adenosine triphosphate => Adenosine diphosphate + Phosphate + Glycineamideribotide; catalysed by Trifunctional purine biosynthetic protein adenosine-3 (GART); in Cytoplasm
50. 10-Formyltetrahydrofolate + Glycineamideribotide => 5'-Phosphoribosyl-N-formylglycinamide + Tetrahydrofolic acid; catalysed by Trifunctional purine biosynthetic protein adenosine-3 (GART); in Cytoplasm
51. Water + Adenosine diphosphate <=> Adenosine monophosphate + Phosphoric acid; catalysed by Ectonucleoside triphosphate diphosphohydrolase 5 (ENTPD5); in Endoplasmic Reticulum Membrane
52. Adenosine + Phosphate <=> Ribose 1-phosphate + Adenine; catalysed by Purine nucleoside phosphorylase (PNP); EC 2.4.2.1; in Cytoplasm
53. Water + Adenosine triphosphate + 5'-Phosphoribosyl-N-formylglycinamide + L-Glutamine => L-Glutamic acid + Adenosine diphosphate + Phosphoric acid + Phosphoribosylformylglycineamidine; catalysed by Phosphoribosylformylglycinamidine synthase (PFAS); EC 6.3.5.3; in Cytoplasm
54. 5-Phosphoribosylamine + L-Glutamic acid + Pyrophosphate <=> Water + Phosphoribosyl pyrophosphate + L-Glutamine; catalysed by Amidophosphoribosyltransferase (PPAT); EC 2.4.2.14; in Cytoplasm
55. Adenosine triphosphate + Phosphoribosylformylglycineamidine => Phosphate + Adenosine diphosphate + 5-Aminoimidazole ribonucleotide; catalysed by Trifunctional purine biosynthetic protein adenosine-3 (GART); in Cytosol
56. dGDP + Thioredoxin (TXN) + Water <=> Guanosine diphosphate + Thioredoxin (TXN); catalysed by Ribonucleoside-diphosphate reductase 1 (RRM1, RRM2); EC 1.17.4.1; in Cytosol
57. 2'-Deoxyguanosine 5'-monophosphate + Adenosine triphosphate <=> Adenosine diphosphate + dGDP; catalysed by Guanylate kinase (GUK1); EC 2.7.4.8; in Cytoplasm
58. Adenosine triphosphate + dGDP => dGTP + Adenosine diphosphate; catalysed by Nucleoside diphosphate kinase 6 (NME6); EC 2.7.4.6; in Cytoplasm
59. Deoxyguanosine + Phosphate <=> Deoxyribose 1-phosphate + Guanine; catalysed by Purine nucleoside phosphorylase (PNP); EC 2.4.2.1; in Cytoplasm
60. Water + Inosine triphosphate => IDP + Phosphate; catalysed by Ectonucleoside triphosphate diphosphohydrolase 8 (ENTPD8); EC 3.6.1.5; in Cytoplasm
61. IDP + Adenosine triphosphate <=> Inosine triphosphate + Adenosine diphosphate; catalysed by Nucleoside diphosphate kinase 6 (NME6); EC 2.7.4.6; in Cytoplasm
62. Water + Inosine triphosphate => Inosinic acid + Pyrophosphate; catalysed by Inosine triphosphate pyrophosphatase (ITPA); EC 3.6.1.19; in Cytoplasm
63. IDP + Water => Inosinic acid + Phosphate; catalysed by Ectonucleoside triphosphate diphosphohydrolase 8 (ENTPD8); EC 3.6.1.5; in Cytoplasm
64. 2'-Deoxyguanosine 5'-monophosphate + Water <=> Deoxyguanosine + Phosphate; catalysed by Cytosolic purine 5'-nucleotidase (NT5C2); EC 3.1.3.5; in Cytoplasm
65. Adenosine triphosphate + Deoxyguanosine <=> Adenosine diphosphate + 2'-Deoxyguanosine 5'-monophosphate; catalysed by Deoxyguanosine kinase (DGUOK); EC 2.7.1.113; in Mitochondrion

Linked pathways:
Pentose Phosphate Pathway (SMP0000031) via Phosphoribosyl pyrophosphate

Proteins:
ATPase family AAA domain-containing protein 1 (ATAD1, Q8NBU5); Xanthine dehydrogenase/oxidase (XDH, P47989); Bis(5'-nucleosyl)-tetraphosphatase [asymmetrical] (NUDT2, P50583); Ribonucleoside-diphosphate reductase large subunit (RRM1, P23921); Ribonucleoside-diphosphate reductase subunit M2 (RRM2, P31350); Nucleoside diphosphate kinase 6 (NME6, O75414); ADP-sugar pyrophosphatase (NUDT5, Q9UKK9); Phosphoribosylformylglycinamidine synthase (PFAS, O15067); Adenylosuccinate lyase (ADSL, P30566); Amidophosphoribosyltransferase (PPAT, Q06203); Trifunctional purine biosynthetic protein adenosine-3 (GART, P22102); GMP synthase [glutamine-hydrolyzing] (GMPS, P49915); cAMP and cAMP-inhibited cGMP 3',5'-cyclic phosphodiesterase 10A (PDE10A, Q9Y233); Ribose-phosphate pyrophosphokinase 3 (PRPS1L1, P21108); Adenylate kinase isoenzyme 1 (AK1, P00568); Adenylosuccinate synthetase isozyme 2 (ADSS2, P30520); Inosine-5'-monophosphate dehydrogenase 1 (IMPDH1, P20839); Bifunctional purine biosynthesis protein PURH (ATIC, P31939); Ectonucleoside triphosphate diphosphohydrolase 5 (ENTPD5, O75356); Thioredoxin (TXN, P10599); Multifunctional protein ADE2 (PAICS, P22234); cAMP-specific 3',5'-cyclic phosphodiesterase 4D (PDE4D, Q08499); Guanylate cyclase soluble subunit alpha-2 (GUCY1A2, P33402); Guanylate cyclase soluble subunit beta-1 (GUCY1B1, Q02153); Purine nucleoside phosphorylase (PNP, P00491); Cytosolic purine 5'-nucleotidase (NT5C2, P49902); Adenine phosphoribosyltransferase (APRT, P07741); Inosine triphosphate pyrophosphatase (ITPA, Q9BY32); Hypoxanthine-guanine phosphoribosyltransferase (HPRT1, P00492); Adenosine deaminase (ADA, P00813); Adenylate cyclase type 2 (ADCY2, Q08462); AMP deaminase 1 (AMPD1, P23109); Guanylate kinase (GUK1, Q16774); GMP reductase 1 (GMPR, P36959); Guanine deaminase (GDA, Q9Y2T3); Deoxyguanosine kinase, mitochondrial (DGUOK, Q16854); Ectonucleoside triphosphate diphosphohydrolase 8 (ENTPD8, Q5MY95)

Metabolites:
10-Formyltetrahydrofolate; 2'-Deoxyguanosine 5'-monophosphate; 5'-Phosphoribosyl-N-formylglycinamide; 5-Aminoimidazole ribonucleotide; 5-Aminoimidazole-4-carboxamide; 5-Phosphoribosylamine; 5-amino-1-(5-phospho-D-ribosyl)imidazole-4-carboxylate; AICAR; Adenine; Adenosine; Adenosine diphosphate; Adenosine diphosphate ribose; Adenosine monophosphate; Adenosine triphosphate; Adenylsuccinic acid; Ammonia; Carbon dioxide; D-Ribose 5-phosphate; Deoxyadenosine; Deoxyadenosine monophosphate; Deoxyadenosine triphosphate; Deoxyguanosine; Deoxyinosine; Deoxyribose 1-phosphate; Diguanosine tetraphosphate; Fumaric acid; Glycine; Glycineamideribotide; Guanine; Guanosine; Guanosine 2',3'-cyclic phosphate; Guanosine diphosphate; Guanosine monophosphate; Guanosine triphosphate; Hydrogen peroxide; Hypoxanthine; IDP; Inosine; Inosine triphosphate; Inosinic acid; L-Aspartic acid; L-Glutamic acid; L-Glutamine; NAD; NADH; NADP; NADPH; Oxygen; Phosphate; Phosphoribosyl formamidocarboxamide; Phosphoribosyl pyrophosphate; Phosphoribosylformylglycineamidine; Phosphoric acid; Pyrophosphate; Ribose 1-phosphate; SAICAR; Tetrahydrofolic acid; Uric acid; Water; Xanthine; Xanthosine; Xanthylic acid; cAMP; dADP; dGDP; dGTP

References:
PMID 825775, PMID 407651, PMID 1931007, PMID 30441833, PMID 22531138, PMID 7487923, PMID 15164053, PMID 15489334, PMID 10453732